Organism: Homo sapiens

Regulation collected from pathway and interaction resources:
Signalling regulators without a cited paper, each activates [this gene product]: IL2 [Wang]
STAT5A (Signal transducer and activator of transcription 5A) induces transcription of [this gene product] [CytReg, ExTRI, NTNU.Curated; PMID 15735688, 23376058, 23727894, 24550509, 24879792]
NFKB1 complex induces transcription of [this gene product] [CytReg, ExTRI; PMID 11254693, 19387455, 22427656]
NFKB1+NFKB2 complex induces transcription of [this gene product] [CytReg, ExTRI; PMID 11254693, 19387455, 22427656]
NFKB1+REL complex induces transcription of [this gene product] [CytReg, ExTRI; PMID 11254693, 19387455, 22427656]
NFKB1+RELA complex induces transcription of [this gene product] [CytReg, ExTRI; PMID 11254693, 19387455, 22427656]
NFKB1+RELB complex induces transcription of [this gene product] [CytReg, ExTRI; PMID 11254693, 19387455, 22427656]
NFKB2 complex induces transcription of [this gene product] [CytReg, ExTRI; PMID 11254693, 19387455, 22427656]
NFKB2+REL complex induces transcription of [this gene product] [CytReg, ExTRI; PMID 11254693, 19387455, 22427656]
NFKB2+RELA complex induces transcription of [this gene product] [CytReg, ExTRI; PMID 11254693, 19387455, 22427656]
NFKB2+RELB complex induces transcription of [this gene product] [CytReg, ExTRI; PMID 11254693, 19387455, 22427656]
REL complex induces transcription of [this gene product] [CytReg, ExTRI; PMID 11254693, 19387455, 22427656]
RELA complex induces transcription of [this gene product] [CytReg, ExTRI; PMID 11254693, 19387455, 22427656]
RELA (Transcription factor p65) induces transcription of [this gene product] [CytReg, ExTRI; PMID 11254693, 19387455, 22427656]
RELA+RELB complex induces transcription of [this gene product] [CytReg, ExTRI; PMID 11254693, 19387455, 22427656]
RELB complex induces transcription of [this gene product] [CytReg, ExTRI; PMID 11254693, 19387455, 22427656]
REL+RELA complex induces transcription of [this gene product] [CytReg, ExTRI; PMID 11254693, 19387455, 22427656]
REL+RELB complex induces transcription of [this gene product] [CytReg, ExTRI; PMID 11254693, 19387455, 22427656]
SMAD3 (SMAD family member 3) induces transcription of [this gene product] [CytReg, ExTRI, IntAct, NTNU.Curated; PMID 22503540, 23913959, 26365427]
STAT6 (Signal transducer and activator of transcription 6) induces transcription of [this gene product] [CytReg, ExTRI, IntAct; PMID 23727894, 24550509, 26365427]
BCL6 (B-cell lymphoma 6 protein) induces transcription of [this gene product] [CytReg, ExTRI; PMID 24550509, 24879792]
IRF4 (Interferon regulatory factor 4) induces transcription of [this gene product] [CytReg, ExTRI, NTNU.Curated; PMID 20674401, 23913959]
NFKB1 (Nuclear factor NF-kappa-B p105 subunit) induces transcription of [this gene product] [CytReg; PMID 11254693, 19387455]
SPI1 (Transcription factor PU.1) induces transcription of [this gene product] [CytReg, GEREDB; PMID 20431622, 22904310]
STAT5B (Signal transducer and activator of transcription 5B) induces transcription of [this gene product] [CytReg; PMID 23376058, 24550509]
EP300 (Histone acetyltransferase p300) induces transcription of [this gene product] [IntAct; PMID 26365427]
EZH2 (Histone-lysine N-methyltransferase EZH2) represses transcription of [this gene product] [CytReg; PMID 24108699]
FOXO1 (Forkhead box protein O1) induces transcription of [this gene product] [Pavlidis2021; PMID 29339772]
FOXP3 (Forkhead box protein P3) induces transcription of [this gene product] [CytReg, IntAct; PMID 26365427]
GATA1 (Erythroid transcription factor) induces transcription of [this gene product] [CytReg, GEREDB; PMID 16650898]
NFATC2 (Nuclear factor of activated T-cells, cytoplasmic 2) induces transcription of [this gene product] [CytReg, ExTRI; PMID 22427656]
RBPJ (Recombining binding protein suppressor of hairless) induces transcription of [this gene product] [CytReg, NTNU.Curated; PMID 22503540]
REL (Proto-oncogene c-Rel) represses transcription of [this gene product] [CytReg; PMID 11254693]
SMAD2 (SMAD family member 2) induces transcription of [this gene product] [CytReg, ExTRI, NTNU.Curated; PMID 23913959]
Binding partners, no direction known: ACTR2 [Cui2007, Wang]; CDKN2C [Cui2007, Wang]; IL3 [Cui2007, Wang]

Intercellular roles and location: extracellular, ligand, secreted
NetPath pathways: [this gene product] (IL-9)
SignaLink pathways: JAK/STAT

Target: IL9
Identifier: P15248
Protein name: Interleukin-9